EC 2.7.9.6: rifampicin phosphotransferase (BRENDA)

Stogios, P.J.; Cox, G.; Spanogiannopoulos, P.; Pillon, M.C.; Waglechner, N.; Skarina, T.; Koteva, K.; Guarne, A.; Savchenko, A.; Wright, G.D. Rifampin phosphotransferase is an unusual antibiotic resistance kinase (2016), Nat. Commun., 7, 11343 .
Organisms: Listeria monocytogenes, Listeria monocytogenes 4b / F2365
Protein: rpoB (Q9RLT9) [Listeria monocytogenes, Listeria monocytogenes 4b / F2365]
Natural substrates and products: ATP + rifampicin + H2O -> AMP + 21-phosphorifampicin + phosphate [Listeria monocytogenes, Listeria monocytogenes 4b / F2365]
Metals and ions: Mg2+ (required) [Listeria monocytogenes]
KM: 0.00057 mM for rifampicin (wild type enzyme, at pH 7.5 and 25°C) [Listeria monocytogenes]; 0.00365 mM for rifampicin (mutant enzyme V368T, at pH 7.5 and 25°C) [Listeria monocytogenes]; 0.00408 mM for rifampicin (mutant enzyme, Y351F, at pH 7.5 and 25°C) [Listeria monocytogenes]; 0.00456 mM for rifampicin (mutant enzyme V368E, at pH 7.5 and 25°C) [Listeria monocytogenes]; 0.00476 mM for rifampicin (mutant enzyme E297A, at pH 7.5 and 25°C) [Listeria monocytogenes]; 0.006 mM for rifampicin (mutant enzyme Q337A, at pH 7.5 and 25°C) [Listeria monocytogenes]; 0.00838 mM for ATP (wild type enzyme, at pH 7.5 and 25°C) [Listeria monocytogenes]; 0.01803 mM for ATP (mutant enzyme Q337A, at pH 7.5 and 25°C) [Listeria monocytogenes]; 0.02465 mM for ATP (mutant enzyme E667A, at pH 7.5 and 25°C) [Listeria monocytogenes]; 0.03041 mM for ATP (mutant enzyme V368T, at pH 7.5 and 25°C) [Listeria monocytogenes]; 0.03142 mM for ATP (mutant enzyme, Y351F, at pH 7.5 and 25°C) [Listeria monocytogenes]; 0.03279 mM for ATP (mutant enzyme V368E, at pH 7.5 and 25°C) [Listeria monocytogenes]; 0.04949 mM for ATP (mutant enzyme E297A, at pH 7.5 and 25°C) [Listeria monocytogenes]; 0.05388 mM for ATP (mutant enzyme T136V, at pH 7.5 and 25°C) [Listeria monocytogenes]; 0.05612 mM for ATP (mutant enzyme R117A, at pH 7.5 and 25°C) [Listeria monocytogenes]; 0.16929 mM for ATP (mutant enzyme R666A, at pH 7.5 and 25°C) [Listeria monocytogenes]
kcat: 1.78 s-1 for ATP (mutant enzyme E667A, at pH 7.5 and 25°C) [Listeria monocytogenes]; 2.1 s-1 for ATP (mutant enzyme T136V, at pH 7.5 and 25°C) [Listeria monocytogenes]; 2.25 s-1 for rifampicin (wild type enzyme, at pH 7.5 and 25°C) [Listeria monocytogenes]; 2.39 s-1 for ATP (mutant enzyme R117A, at pH 7.5 and 25°C) [Listeria monocytogenes]; 2.71 s-1 for ATP (mutant enzyme R666A, at pH 7.5 and 25°C) [Listeria monocytogenes]; 2.87 s-1 for ATP (wild type enzyme, at pH 7.5 and 25°C) [Listeria monocytogenes]; 12.91 s-1 for ATP (mutant enzyme, Y351F, at pH 7.5 and 25°C) [Listeria monocytogenes]; 15.35 s-1 for ATP (mutant enzyme Q337A, at pH 7.5 and 25°C) [Listeria monocytogenes]; 15.37 s-1 for rifampicin (mutant enzyme Q337A, at pH 7.5 and 25°C) [Listeria monocytogenes]; 15.9 s-1 for rifampicin (mutant enzyme, Y351F, at pH 7.5 and 25°C) [Listeria monocytogenes]; 30.02 s-1 for rifampicin (mutant enzyme V368T, at pH 7.5 and 25°C) [Listeria monocytogenes]; 33.53 s-1 for ATP (mutant enzyme V368T, at pH 7.5 and 25°C) [Listeria monocytogenes]; 39.9 s-1 for ATP (mutant enzyme V368E, at pH 7.5 and 25°C) [Listeria monocytogenes]; 43.21 s-1 for ATP (mutant enzyme E297A, at pH 7.5 and 25°C) [Listeria monocytogenes]; 45 s-1 for rifampicin (mutant enzyme E297A, at pH 7.5 and 25°C) [Listeria monocytogenes]; 45.72 s-1 for rifampicin (mutant enzyme V368E, at pH 7.5 and 25°C) [Listeria monocytogenes]
kcat/KM: 16 mM-1 s-1 for ATP (mutant enzyme R666A, at pH 7.5 and 25°C) [Listeria monocytogenes]; 39.5 mM-1 s-1 for ATP (mutant enzyme T136V, at pH 7.5 and 25°C) [Listeria monocytogenes]; 43 mM-1 s-1 for ATP (mutant enzyme R117A, at pH 7.5 and 25°C) [Listeria monocytogenes]; 72 mM-1 s-1 for ATP (mutant enzyme E667A, at pH 7.5 and 25°C) [Listeria monocytogenes]; 342 mM-1 s-1 for ATP (wild type enzyme, at pH 7.5 and 25°C) [Listeria monocytogenes]; 410 mM-1 s-1 for ATP (mutant enzyme, Y351F, at pH 7.5 and 25°C) [Listeria monocytogenes]; 850 mM-1 s-1 for ATP (mutant enzyme Q337A, at pH 7.5 and 25°C) [Listeria monocytogenes]; 873 mM-1 s-1 for ATP (mutant enzyme E297A, at pH 7.5 and 25°C) [Listeria monocytogenes]; 1100 mM-1 s-1 for ATP (mutant enzyme V368T, at pH 7.5 and 25°C) [Listeria monocytogenes]; 1210 mM-1 s-1 for ATP (mutant enzyme V368E, at pH 7.5 and 25°C) [Listeria monocytogenes]; 2700 mM-1 s-1 for rifampicin (mutant enzyme Q337A, at pH 7.5 and 25°C) [Listeria monocytogenes]; 3890 mM-1 s-1 for rifampicin (mutant enzyme, Y351F, at pH 7.5 and 25°C) [Listeria monocytogenes]; 3940 mM-1 s-1 for rifampicin (wild type enzyme, at pH 7.5 and 25°C) [Listeria monocytogenes]; 8220 mM-1 s-1 for rifampicin (mutant enzyme V368T, at pH 7.5 and 25°C) [Listeria monocytogenes]; 9430 mM-1 s-1 for rifampicin (mutant enzyme E297A, at pH 7.5 and 25°C) [Listeria monocytogenes]; 9800 mM-1 s-1 for rifampicin (mutant enzyme V368E, at pH 7.5 and 25°C) [Listeria monocytogenes]
Function: physiological function (the enzyme confers antibiotic resistance against rifampin) [Listeria monocytogenes]
Variants: E297A (the mutant shows increased catalytic efficiency with ATP compared to the wild type enzyme) [Listeria monocytogenes]; E667A (the mutant shows reduced catalytic efficiency with ATP compared to the wild type enzyme) [Listeria monocytogenes]; K22A (inactive) [Listeria monocytogenes]; Q337A (the mutant shows increased catalytic efficiency with ATP compared to the wild type enzyme) [Listeria monocytogenes]; R117A (the mutant shows reduced catalytic efficiency with ATP compared to the wild type enzyme) [Listeria monocytogenes]; R666A (the mutant shows reduced catalytic efficiency with ATP compared to the wild type enzyme) [Listeria monocytogenes]; T136V (the mutant shows reduced catalytic efficiency with ATP compared to the wild type enzyme) [Listeria monocytogenes]; V368E (the mutant shows increased catalytic efficiency with ATP compared to the wild type enzyme) [Listeria monocytogenes]; V368T (the mutant shows increased catalytic efficiency with ATP compared to the wild type enzyme) [Listeria monocytogenes]; Y351F (the mutant shows increased catalytic efficiency with ATP compared to the wild type enzyme) [Listeria monocytogenes]
Crystal structure: sitting drop vapor diffusion method, using 0.1 M SPG buffer pH 6, 25% (w/v) PEG3350 [Listeria monocytogenes]
Cloning: expressed in Escherichia coli Rosetta(DE3) pLysS cells [Listeria monocytogenes]
Purification: Ni-NTA column chromatography and Superdex 75 gel filtration [Listeria monocytogenes]
Names used: rifampin phosphotransferase [Listeria monocytogenes]; RPH [Listeria monocytogenes]

Spanogiannopoulos, P.; Waglechner, N.; Koteva, K.; Wright, G.D. A rifamycin inactivating phosphotransferase family shared by environmental and pathogenic bacteria (2014), Proc. Natl. Acad. Sci. USA, 111, 7102-7107 .
Organisms: Streptomyces viridochromogenes, Streptomyces viridochromogenes WAC4747
Protein: rph (A0A059WGE7) [Streptomyces viridochromogenes, Streptomyces viridochromogenes WAC4747]
Natural substrates and products: ATP + rifampicin + H2O -> AMP + 21-phosphorifampicin + phosphate [Streptomyces viridochromogenes, Streptomyces viridochromogenes WAC4747]
Cloning: expressed in Escherichia coli Rosetta(DE3)pLysS cells [Streptomyces viridochromogenes]
Names used: rifampin phosphotransferase [Streptomyces viridochromogenes]; RPH [Streptomyces viridochromogenes]; rph4747 [Streptomyces viridochromogenes]

Qi, X.; Lin, W.; Ma, M.; Wang, C.; He, Y.; He, N.; Gao, J.; Zhou, H.; Xiao, Y.; Wang, Y.; Zhang, P. Structural basis of rifampin inactivation by rifampin phosphotransferase (2016), Proc. Natl. Acad. Sci. USA, 113, 3803-3808 .
Organisms: Listeria monocytogenes
Natural substrates and products: ATP + rifampicin + H2O -> AMP + 21-phosphorifampicin + phosphate
Metals and ions: Mg2+ (required)
Variants: G527A (the mutant has much decreased rifampin-phosphorylation activity in vitro and reduced rifampin resistance in vivo); G527S (the mutant has much decreased rifampin-phosphorylation activity in vitro and reduced rifampin resistance in vivo); G527Y (the mutant has much decreased rifampin-phosphorylation activity in vitro and reduced rifampin resistance in vivo); H825A (the mutant loses the ability to phosphorylate rifampin both in vitro and in vivo); K670A (the mutant loses the ability to phosphorylate rifampin both in vitro and in vivo); Q337A (the mutant has significantly reduced activity compared to the wild type enzyme); R666A (the mutant loses the ability to phosphorylate rifampin both in vitro and in vivo)
Crystal structure: hanging drop vapor diffusion method, using 8% (w/v) PEG3350 and 100 mM Bicine (pH 9.2)
Cloning: expressed in Escherichia coli BL21(DE3) cells
Purification: Ni-NTA column chromatography and Superdex 200 gel filtration
Names used: rifampin phosphotransferase; RPH